Organism: Homo sapiens

Receptors in cell-cell communication lists:
- KREMEN1+LRP6: listed by ICELLNET v2; Wnt pathway; PMID 29925589
- KREMEN2+LRP6: listed by ICELLNET v2; Wnt pathway; PMID 12527209
- LRP6 (Low-density lipoprotein receptor-related protein 6): listed by ICELLNET v2; Wnt pathway; PMID 29925589

Ligand: 4,00 DKK